Proposed model for superior performance of S
Association of improved oxidative stress tolerance and alleviation of glucose repression with superior xylose-utilization capability by a natural isolate of Saccharomyces cerevisiae. Cheng Cheng, et al. Biotechnol Biofuels. 2018;11:28. PMC5798184, Fig. 9

Proposed model for superior performance of S. cerevisiae YB-2625 in the aspects of xylose fermentation and stress response. Three modules were highlighted in different colors. Module 1 includes transporters, endogenous xylose-assimilating genes, and metabolic pathway (in blue) which were well studied. Module 2 emphasizes the key transcription factors (in brown) and module 3 contains key factors involved in oxidative stress tolerance (green)
